Pathway: phenylpropanoid biosynthesis
Organism: Clarkia breweri (Fairy fans) (Eucharidium breweri)

Class: Aromatic compound metabolism

Member: Caffeic acid 3-O-methyltransferase, gene COMT, UniProt O23760, EC 2.1.1.68
  (E)-caffeate + S-adenosyl-L-methionine = (E)-ferulate + S-adenosyl-L-homocysteine + H(+) [RHEA:20225]
Member: Eugenol synthase 1, gene EGS1, UniProt D0VWT0, EC 1.1.1.318
  a coniferyl ester + NADPH => eugenol + a carboxylate + NADP(+) [RHEA:32655] PMID:18208524
  (E)-coniferyl acetate + NADPH => eugenol + acetate + NADP(+) [RHEA:24690] PMID:18208524
  Function: Catalyzes the synthesis of the phenylpropene eugenol from coniferyl acetate (PubMed:18208524). Phenylpropenes are produced by plants as defense compounds with antimicrobial and antianimal properties, or as floral attractants of pollinators (PubMed:18208524).
  Evidence for the pathway: experimental (PMID:18208524)
Member: Eugenol synthase 2, gene EGS2, UniProt B2WSN0, EC 1.1.1.318
  a coniferyl ester + NADPH => eugenol + a carboxylate + NADP(+) [RHEA:32655] PMID:18208524
  (E)-coniferyl acetate + NADPH => eugenol + acetate + NADP(+) [RHEA:24690] PMID:18208524
  Function: Catalyzes the synthesis of the phenylpropene eugenol from coniferyl acetate (PubMed:18208524). Phenylpropenes are produced by plants as defense compounds with antimicrobial and antianimal properties, or as floral attractants of pollinators (PubMed:18208524).
  Evidence for the pathway: experimental (PMID:18208524)
Member: Isoeugenol synthase 1, gene IGS1, UniProt B2WSM8, EC 1.1.1.319
  (E)-coniferyl acetate + NADPH => (E)-isoeugenol + acetate + NADP(+) [RHEA:24694] PMID:18208524
  Function: Catalyzes the synthesis of the phenylpropene isoeugenol from coniferyl acetate (PubMed:18208524). Phenylpropenes are the primary constituents of various essential plant oils (PubMed:18208524). They are produced as antimicrobial and antianimal compounds, or as floral attractants of pollinators (PubMed:18208524). Isoeugenol is a characteristic aromatic constituent of spices and a floral volatile compound (PubMed:18208524).
  Evidence for the pathway: experimental (PMID:18208524)
